beta barrel protein insertion into mitochondrial outer membrane (GO:7770063)
Organism: Schizosaccharomyces pombe
Type: Gene Ontology causal activity model

Activities in causal order:
1. activity of tom5 (part of TOM complex) [GO_REF:0000015]
   occurs in: mitochondrial outer membrane [GO_REF:0000111]
   part of: beta barrel protein insertion into mitochondrial outer membrane [GO_REF:0000111]
   is constitutively upstream of step 7 (tom40 transmembrane protein transporter activity) [GO_REF:0000015]

2. activity of mtx1 (part of SAM complex) [GO_REF:0000015]
   occurs in: mitochondrial outer membrane [GO_REF:0000111]
   part of: beta barrel protein insertion into mitochondrial outer membrane [GO_REF:0000111]
   is constitutively upstream of step 9 (sam50 membrane insertase activity) [GO_REF:0000015]

3. activity of mtx2 (part of SAM complex) [GO_REF:0000015]
   occurs in: mitochondrial outer membrane [GO_REF:0000111]
   part of: beta barrel protein insertion into mitochondrial outer membrane [GO_REF:0000111]
   is constitutively upstream of step 9 (sam50 membrane insertase activity) [GO_REF:0000015]

4. activity of tom7 [GO_REF:0000015]
   occurs in: mitochondrial outer membrane [GO_REF:0000033]
   part of: beta barrel protein insertion into mitochondrial outer membrane [GO_REF:0000111]
   is constitutively upstream of step 7 (tom40 transmembrane protein transporter activity) [GO_REF:0000015]

5. activity of tom6 (part of TOM complex) [GO_REF:0000015]
   occurs in: mitochondrial outer membrane [GO_REF:0000111]
   part of: beta barrel protein insertion into mitochondrial outer membrane [GO_REF:0000111]
   is constitutively upstream of step 7 (tom40 transmembrane protein transporter activity) [GO_REF:0000015]

6. signal sequence receptor activity, enabled by tom20 (part of TOM complex) [GO_REF:0000033]
   occurs in: mitochondrial outer membrane [GO_REF:0000111]
   part of: beta barrel protein insertion into mitochondrial outer membrane [GO_REF:0000111]
   is constitutively upstream of step 7 (tom40 transmembrane protein transporter activity) [GO_REF:0000033]

7. transmembrane protein transporter activity, enabled by tom40 (part of TOM complex) [GO_REF:0000002, GO_REF:0000033]
   occurs in: mitochondrial outer membrane [GO_REF:0000111]
   part of: beta barrel protein insertion into mitochondrial outer membrane [GO_REF:0000111]
   provides input for step 8 (mitochondrial intermembrane space chaperone complex unfolded protein holdase activity) [GO_REF:0000002, GO_REF:0000033]

8. unfolded protein holdase activity, enabled by mitochondrial intermembrane space chaperone complex (made of tim10, tim9) [GO_REF:0000024]
   occurs in: mitochondrial intermembrane space [GO_REF:0000024]
   part of: beta barrel protein insertion into mitochondrial outer membrane [GO_REF:0000111]
   provides input for step 9 (sam50 membrane insertase activity)

9. membrane insertase activity, enabled by sam50 (part of SAM complex) [GO_REF:0000024]
   input: mdm10 [GO_REF:0000111]; por1 [GO_REF:0000111]; tom40 [GO_REF:0000111]; sam50 [GO_REF:0000111]
   occurs in: mitochondrial outer membrane [GO_REF:0000111]
   part of: beta barrel protein insertion into mitochondrial outer membrane [GO_REF:0000111]
   provides input for step 10 (mdm10 activity) [GO_REF:0000015]

10. activity of mdm10 (part of SAM complex) [GO_REF:0000015]
   input: tom40
   occurs in: mitochondrial outer membrane [GO_REF:0000111]
   part of: beta barrel protein insertion into mitochondrial outer membrane [GO_REF:0000111]

Gene products: mdm10, mtx1, mtx2, por1, sam50, tim10, tim9, tom20, tom40, tom5, tom6, tom7